H3-3A (Homo sapiens): relations recorded in Comparative Toxicogenomics Database
Pathway Commons computed the links between genes from records about chemicals. Many just mean that two genes share a chemical or a treatment in the cited papers.

H3-3A has its expression controlled by INS [PMID 28628672].
H3-3A has its state changed by AQP7 [PMID 11972053, 32406909]; AQP9 [PMID 11972053, 19341753, 32406909]; AS3MT [PMID 28537708, 32406909]; CTSL [PMID 23968587, 32406909]; GSTO1 [PMID 16930657, 32406909]; PNP [PMID 12928150, 19248796, 32406909]; SLCO1B1 [PMID 16479312, 32406909].
H3-3A is affected by 17beta-estradiol [PMID 11179685]; 2,3,7,8-tetrachlorodibenzodioxine [PMID 11179685]; 3,3'-diindolylmethane [PMID 11179685]; 3-isobutyl-1-methyl-7H-xanthine [PMID 28628672]; CGP 52608 [PMID 28238834]; Delta(9)-tetrahydrocannabinol [PMID 32103029]; Lactic Acid [PMID 30851411]; N(alpha)-methyl-L-tryptophan [PMID 31054353]; Selenium [PMID 19244175]; Vitamin E [PMID 19244175]; arsenite(3-) [PMID 32406909]; benzo[a]pyrene [PMID 33278487]; berberine [PMID 27311644]; bis(2-ethylhexyl) phthalate [PMID 28412506]; bisphenol A [PMID 21786754, 28628672, 30903817]; bisphenol F [PMID 28628672]; butanal [PMID 26079696]; chloropicrin [PMID 26352163]; dexamethasone [PMID 28628672]; doxorubicin [PMID 29803840]; formaldehyde [PMID 28937961]; hydralazine [PMID 17183730]; hydrogen peroxide [PMID 21179406]; indometacin [PMID 28628672]; leflunomide [PMID 28988120].
H3-3A is affected by ozone [PMID 35430440]; paracetamol [PMID 26690555]; phenobarbital [PMID 19159669]; testosterone [PMID 33359661]; valproic acid [PMID 17183730, 23179753, 29154799].
H3-3A is in a complex with EGR2; G3BP1; H3-3B; RORA; S100A10.